UBA2: innate immunity interactions
Curated in InnateDB. Organism: Homo sapiens.

- Complex of 3 interactors (other modification; SUMO1 as enzyme target, SAE1 as enzyme, UBA2 as enzyme). enzymatic study, fibroblast, kidney, PMID 10187858
- Complex of 4 interactors (other modification; SUMO1 as enzyme target, SAE1 as enzyme, UBA2 as enzyme, UBE2E3 as enzyme). enzymatic study, fibroblast, kidney, PMID 10187858
- Complex of 4 interactors (sumoylation reaction; PELI1 as enzyme target, SAE1 as enzyme, UBA2 as enzyme, Sumo1 as enzyme). enzymatic study, PMID 21120624
- Complex of 5 interactors (other modification; SUMO1 as enzyme, SAE1 as enzyme, UBA2 as enzyme, UBE2E3 as enzyme, NFKBIA as enzyme target). sumoylation reaction, fibroblast, kidney, PMID 10187858
- Complex of 5 interactors (sumoylation; SUMO1 as enzyme, STAT1 as enzyme target, SAE1 as enzyme, UBA2 as enzyme, UBE2I as enzyme). sumoylation reaction, PMID 12764129
- Complex of 6 interactors (physical interaction; SUMO1 as enzyme, AR as enzyme target, SAE1 as enzyme, UBA2 as enzyme, UBE2I as enzyme, PIAS1 as enzyme). sumoylation reaction, PMID 12764129
- Complex of 6 interactors (physical interaction; SUMO1 as enzyme, AR as enzyme target, SAE1 as enzyme, UBA2 as enzyme, UBE2I as enzyme, PIAS2 as enzyme). sumoylation reaction, PMID 12764129
- Complex of 6 interactors (sumoylation; SUMO1 as enzyme, STAT1 as enzyme target, SAE1 as enzyme, UBA2 as enzyme, UBE2I as enzyme, PIAS2 as enzyme). sumoylation reaction, PMID 12764129
- SAE1 physically interacts with UBA2 (physical interaction). gst pull down, PMID 10187858; two hybrid, PMID 16189514; enzymatic study, PMID 10217437; pull down, PMID 10187858; x-ray crystallography, PMID 15660128; affinity chromatography technology, PMID 9920803; coimmunoprecipitation, PMID 15546615; molecular sieving, PMID 20164921; pull down, PMID 9920803
- UBA2 physically interacts with Mx1 (physical interaction). two hybrid, PMID 11716541